D-fructose:ubiquinone 5-oxidoreductase
KEGG reaction R00873

Equation:
D-Fructose + Ubiquinone <=> 5-Dehydro-D-fructose + Ubiquinol

Compounds:
D-Fructose (C00095, C6H12O6)
5-Dehydro-D-fructose (C00273, C6H10O6)
Ubiquinol (C00390, C14H20O4(C5H8)n)
Ubiquinone (C00399, C14H18O4(C5H8)n)

Substrate-product pairs:
D-Fructose / 5-Dehydro-D-fructose (RC00401)

Enzymes:
1.1.99.12 sorbose dehydrogenase (EC 1.1.5.14)

Cross-references:
RHEA: 22307
